One subsystem of iECOK1_1307, a genome-scale metabolic model of Escherichia coli IHE3034: 27 reactions and 32 genes.

1. Aconitate isomerase (spontaneous), EC 5.3.3.7
   Trans-Aconitate ⇌ Cis-Aconitate  (cytosol)
   Genes: none (spontaneous)

2. Trans-aconitate methyltransferase, EC 2.1.1.144
   Trans-Aconitate + S-Adenosyl-L-methionine → E-3-carboxy-2-pentenedioate 6-methyl ester + S-Adenosyl-L-homocysteine  (cytosol)
   Genes: tam

3. Apolipoprotein N-acyltransferase (phosphatidylethanolamine, periplasm)
   Applipoprotein + Phosphatidylethanolamine (dihexadecanoyl, n-C16:0) → 2-Acyl-sn-glycero-3-phosphoethanolamine (n-C16:0) + Lipoprotein  (periplasm)
   Genes: lnt and lpp

4. Apolipoprotein N-acyltransferase (phosphatidylglycerol, periplasm)
   Applipoprotein + Phosphatidylglycerol (dihexadecanoyl, n-C16:0) → 2-Acyl-sn-glycero-3-phosphoglycerol (n-C16:0) + Lipoprotein  (periplasm)
   Genes: lnt and lpp

5. Catalase, EC 1.11.1.21, 1.11.1.6
   2 Hydrogen peroxide → 2 H2O + O2  (cytosol)
   Genes: katE or katG Closed in the default model.

6. Carbamate kinase, EC 2.7.2.2
   ATP + CO2 + Ammonium ⇌ ADP + Carbamoyl phosphate + 2 H+  (cytosol)
   Genes: arcC or ECOK1_0316 or arcC

7. Choline dehydrogenase, EC 1.1.1.1
   Choline + NAD+ → Betaine aldehyde + H+ + NADH  (cytosol)
   Genes: betA

8. Betaine-aldehyde dehydrogenase, EC 1.2.1.8
   Betaine aldehyde + H2O + NAD+ → Glycine betaine + 2 H+ + NADH  (cytosol)
   Genes: betB

9. Betaine-aldehyde dehydrogenase, EC 1.2.1.8
   Betaine aldehyde + H2O + NADP+ → Glycine betaine + 2 H+ + NADPH  (cytosol)
   Genes: betB

10. Cyanide sulfurtransferase, EC 2.8.1.1
   Hydrogen cyanide + Thiosulfate → H+ + Sulfite + Thiocyanate  (cytosol)
   Genes: glpE

11. Flavodoxin reductase (NADPH)
   2 Flavodoxin semi oxidized + NADPH → 2 Flavodoxin reduced + H+ + NADP+  (cytosol)
   Genes: (fldA and fpr) or (fldB and fpr)

12. Glutaredoxin reductase, EC 1.8.4.2
   Glutaredoxin (oxidized) + 2 Reduced glutathione → Glutaredoxin (reduced) + Oxidized glutathione  (cytosol)
   Genes: grxB or grxC or ECOK1_1773 or grxA

13. Glutathione peridoxase, EC 1.11.1.9
   2 Reduced glutathione + Hydrogen peroxide → Oxidized glutathione + 2 H2O  (cytosol)
   Genes: btuE

14. DsbA protein reoxidation reaction (aerobic)
   Periplasmic protein disulfide isomerase I (reduced) [periplasm] + Ubiquinone-8 [cytosol] → Periplasmic protein disulfide isomerase I (oxidized) [periplasm] + Ubiquinol-8 [cytosol]
   Genes: dsbA and dsbB

15. DsbA protein reoxidation reaction (anaerobic)
   Periplasmic protein disulfide isomerase I (reduced) [periplasm] + Menaquinone 8 [cytosol] → Periplasmic protein disulfide isomerase I (oxidized) [periplasm] + Menaquinol 8 [cytosol]
   Genes: dsbA and dsbB

16. DsbC:glutathione thiotransferase
   Protein disulfide isomerase II (oxidized) + 2 Reduced glutathione → Protein disulfide isomerase II (reduced) + Oxidized glutathione  (periplasm)
   Genes: dsbC

17. DsbD reductase
   Fused thiol:disulfide interchange protein (oxidized) + Reduced thioredoxin → Fused thiol:disulfide interchange protein (reduced) + Oxidized thioredoxin  (cytosol)
   Genes: (dsbD and ECOK1_2926) or (dsbD and trx)

18. DsbG:glutathione thiotransferase
   Periplasmic disulfide isomerase/thiol-disulphide oxidase (oxidized) + 2 Reduced glutathione → Periplasmic disulfide isomerase/thiol-disulphide oxidase (reduced) + Oxidized glutathione  (periplasm)
   Genes: dsbG

19. HCO3 equilibration reaction, EC 4.2.1.1
   CO2 + H2O ⇌ H+ + Bicarbonate  (cytosol)
   Genes: can

20. Oxamate transcarbamoylase, EC 2.1.3.5
   Oxalureate + Phosphate → Carbamoyl phosphate + Oxamate  (cytosol)

21. Phosphonate hydrogenase (periplasm)
   H2O + Phosphonate → Hydrogen + Phosphate  (periplasm)
   Genes: phoA

22. Superoxide dismutase, EC 1.15.1.1
   2 H+ + 2 Superoxide anion → Hydrogen peroxide + O2  (cytosol)
   Genes: sodA or sodB Closed in the default model.

23. Superoxide dismutase, EC 1.15.1.1
   2 H+ + 2 Superoxide anion → Hydrogen peroxide + O2  (periplasm)
   Genes: sodC Closed in the default model.

24. Hydrogen peroxide reductase (thioredoxin), EC 1.11.1.15, 1.11.1.16
   Hydrogen peroxide + Reduced thioredoxin → 2 H2O + Oxidized thioredoxin  (cytosol)
   Genes: (bcp and trx) or (bcp and ECOK1_2926) or btuE

25. Uricase, EC 1.7.3.3
   2 H2O + O2 + Urate → Allantoin + CO2 + Hydrogen peroxide  (cytosol)

26. Selenophosphate synthase, EC 2.7.9.3
   ATP + H2O + Selenide → AMP + Phosphate + Selenophosphate  (cytosol)
   Genes: selD

27. Flavodoxin reductase (NADPH), EC 1.19.1.1
   Flavodoxin (oxidized) - obsolete + H+ + NADPH → Flavodoxin (reduced) - obsolete + NADP+  (cytosol)
   Genes: (fldA and fpr) or (fldB and fpr)

Genes: tam, lnt, lpp, betB, katE, katG, arcC, ECOK1_0316, betA, glpE, fldA, fpr, fldB, grxB, grxC, ECOK1_1773, grxA, btuE, dsbA, dsbB, dsbC, dsbD, ECOK1_2926, trx, dsbG, can, phoA, sodA, sodB, sodC, bcp, selD

Subsystem: Unassigned